Pathway: methylglyoxal degradation
Organism: Escherichia coli (strain 55989 / EAEC)

Class: Secondary metabolite metabolism

Sub-pathway: (R)-lactate from methylglyoxal
Step 2 of 2: Hydroxyacylglutathione hydrolase, gene gloB (EC55989_0211), UniProt B7LHB8, EC 3.1.2.6
  an S-(2-hydroxyacyl)glutathione + H2O = a 2-hydroxy carboxylate + glutathione + H(+) [RHEA:21864]
  Cofactors: Zn(2+)
  Evidence for the pathway: by sequence model
